Acetates
Mus musculus, Comparative Toxicogenomics Database, MeSH D000085

Acetates results in increased secretion of protein:
- Gcg (PMID 23341498)

Interactions in context:
- GNAT3 protein promotes the reaction [Acetates results in increased secretion of GCG protein] (PMID 23341498)
- PYCARD gene mutant form results in decreased susceptibility to Acetates (PMID 29475132)

Effects on cell and tissue processes:
- [[2-chloro-N-(4-chlorobiphenyl-2-yl)nicotinamide co-treated with Captan co-treated with Chlorpyrifos co-treated with thiacloprid co-treated with Thiophanate co-treated with Ziram] affects acetate metabolic process] which results in increased abundance of Acetates, in Feces (PMID 32745781)
- [decabromodiphenyl ethane affects acetate metabolic process] which results in increased abundance of Acetates, in Liver (PMID 35817173)
- [Dietary Fats affects acetate metabolic process] which results in decreased abundance of Acetates, in Serum (PMID 33070067)
- [bisphenol S affects cellular response to xenobiotic stimulus] which results in increased abundance of Acetates, in Liver (PMID 30145421)
- [penconazole affects glycolipid metabolic process] which results in increased abundance of Acetates, in Liver (PMID 31733957)
- Acetates results in increased positive regulation of NLRP3 inflammasome complex assembly, in Carotid Arteries (PMID 29475132)
- Acetates results in increased positive regulation of NLRP3 inflammasome complex assembly, in Endothelial Cells, Cell Line, Tumor (PMID 29475132)
- [Arsenic Trioxide affects short-chain fatty acid biosynthetic process] which results in decreased abundance of Acetates, in Feces (PMID 36473683)
- [2,3,7,8-tetrachlorodibenzofuran affects short-chain fatty acid metabolic process] which results in decreased abundance of Acetates, in Cecum (PMID 39140734)
